CHIA
Organism: Homo sapiens
Identifier: Q9BZP6
Protein name: Acidic mammalian chitinase

Regulation collected from pathway and interaction resources:
1. STAT6 (Signal transducer and activator of transcription 6) activates CHIA [SPIKE; PMID 17312100]

Intercellular roles and location: extracellular, intracellular, receptor, secreted